MNXR192961: reaction in the MetaNetX namespace

Reaction: ergothioneine (thione form) + GDP-alpha-D-lincosamide = GDP + ergothioneyl-alpha-D-lincosamide + H(+)
Mass and charge balanced.
Compounds:
- ergothioneine (thione form) (MNXM1092957; chebi:82707), C9H15N3O2S, charge 0, SMILES C[N+](C)(C)[C@@H](CC1=CNC(=S)N1)C(=O)[O-]
- GDP-alpha-D-lincosamide (MNXM1132245; chebi:229681), C18H29N6O16P2, charge -1, SMILES C[C@@H](O)[C@@H]([NH3+])[C@H]1O[C@H](OP(=O)([O-])OP(=O)([O-])OC[C@H]2O[C@@H](N3C=NC4=C3N=C(N)NC4=O)[C@H](O)[C@@H]2O)[C@H](O)[C@@H](O)[C@H]1O
- GDP (MNXM1103285; chebi:58189), C10H12N5O11P2, charge -3, SMILES NC1=NC2=C(N=CN2[C@@H]2O[C@H](COP(=O)([O-])OP(=O)([O-])[O-])[C@@H](O)[C@H]2O)C(=O)N1
- ergothioneyl-alpha-D-lincosamide (MNXM1132244; chebi:229682), C17H31N4O7S, charge 1, SMILES C[C@@H](O)[C@@H]([NH3+])[C@H]1O[C@H](SC2=NC(C[C@@H](C(=O)[O-])[N+](C)(C)C)=CN2)[C@H](O)[C@@H](O)[C@H]1O
- H(+) (MNXM1; mnx:PROTON), H, charge 1, SMILES [H+]

The same reaction in each source database:
- MetaCyc RXN-21211: GDP-D-alpha-D-lincosamide + ergothioneine => ergothioneyl-D-alpha-D-lincosamide + GDP + H+
- Rhea 79223: GDP-alpha-D-lincosamide + ergothioneine = ergothioneyl-alpha-D-lincosamide + GDP + 2 H(+)
